Pathway: pentose and glucuronate interconversion
Organism: Streptococcus agalactiae serotype III (strain NEM316)

Class: Carbohydrate metabolism

Member: Uronate isomerase, gene uxaC (gbs0674), UniProt Q8E6A3, EC 5.3.1.12
  D-glucuronate = D-fructuronate [RHEA:13049]
  aldehydo-D-galacturonate = keto-D-tagaturonate [RHEA:27702]
  Evidence for the pathway: by sequence model
Member: Mannonate dehydratase, gene uxuA (gbs0675), UniProt Q8E6A2, EC 4.2.1.8
  D-mannonate = 2-dehydro-3-deoxy-D-gluconate + H2O [RHEA:20097]
  Cofactors: Fe(2+), Mn(2+)
  Evidence for the pathway: by sequence model
